2PG transport in Acinetobacter baumannii AYE
Subsystem of iCN718, a genome-scale metabolic model of Acinetobacter baumannii AYE. It holds 1 reaction.

1. D Glycerate 2 phosphate transport inout via proton symport (2PGt6)
   D-Glycerate 2-phosphate [extracellular space] + H+ [extracellular space] → D-Glycerate 2-phosphate [cytosol] + H+ [cytosol]